Organism: Bacillus subtilis 168
Source: SubtiWiki

Genes in order:
1. yusZ (BSU_32980): unknown
2. mrgA (BSU_32990): mini-ferritin, DNA-binding stress protein

Operon: yusZ to mrgA operon
